Hinge-latch model of Nrf2
Keap1–Nrf2 pathway: A promising target towards lung cancer prevention and therapeutics. Ying-Hui Tong, et al. Chronic Dis Transl Med. 2015 Sep;1(3):175-186. PMC5643752, F2

The hinge-latch model of Nrf2. Nrf2 is negatively regulated by Keap1 under unstressed conditions. Two Keap1 molecules interact with one Nrf2 molecule at two binding sites, the ETGE and DLG motifs. Keap1 functions as a substrate adaptor protein for the Cullin3 (Cul3)-containing E3-ligase complex and targets Nrf2 for ubiquitination and degradation. Under stress conditions, the inhibition of Nrf2 is undermined. The de novo synthesized Nrf2 accumulates in the cytoplasm and translocates into the nucleus, functioning as a transcriptional factor.

Candidate Homo sapiens genes, from OCR of the figure and alias matching: CUL3, KEAP1, MAF, JUN, NQO1
